lipid IVA 3-deoxy-D-manno-octulosonic acid transferase
EC 2.4.99.12
Class: Transferases > Glycosyltransferases > Transferring other glycosyl groups
Systematic name: CMP-3-deoxy-beta-D-manno-oct-2-ulosonate:[lipid IVA] 3-deoxy-D-manno-oct-2-ulosonate transferase (configuration-inverting)
Also called: waaA (gene name); kdtA (gene name); 3-deoxy-D-manno-oct-2-ulosonic acid transferase; 3-deoxy-manno-octulosonic acid transferase; lipid IVA KDO transferase; CMP-3-deoxy-D-manno-oct-2-ulosonate:lipid IVA 3-deoxy-D-manno-oct-2-ulosonate transferase; KDO transferase

## Reaction
  CMP-beta-Kdo + a lipid IVA + CMP-beta-Kdo = CMP + an alpha-Kdo-(2->6)-[lipid IVA]

## Reactions in KEGG
  2,3,2'3'-Tetrakis(3-hydroxytetradecanoyl)-D-glucosaminyl-1,6-beta-D-glucosamine 1,4'-bisphosphate + CMP-3-deoxy-D-manno-octulosonate <=> 3-Deoxy-D-manno-octulosonyl-lipid IV(A) + CMP (R04658)

## Substrates
  CMP-beta-Kdo; lipid IVA

## Products
  CMP; alpha-Kdo-(2->6)-[lipid IVA]

## Pathways
  Lipopolysaccharide biosynthesis (map00540)
  Metabolic pathways (map01100)

## Comment
  The enzyme from Escherichia coli is bifunctional and transfers two 3-deoxy-D-manno-oct-2-ulosonate residues to lipid IVA (cf. EC 2.4.99.13 [(Kdo)-lipid IVA 3-deoxy-D-manno-octulosonic acid transferase]) [1]. The monofunctional enzymes from Bordetella pertusis, Aquifex aeolicus and Haemophilus influenzae catalyse the transfer of a single 3-deoxy-D-manno-oct-2-ulosonate residue from CMP-3-deoxy-D-manno-oct-2-ulosonate to lipid IVA [2-4]. The enzymes from Chlamydia transfer three or more 3-deoxy-D-manno-oct-2-ulosonate residues and generate genus-specific epitopes [5].

## Orthologs
  3-deoxy-D-manno-octulosonic-acid transferase (kdtA, waaA, K02527): Arabidopsis KDTA; E. coli waaA

## History
  EC 2.4.99.12 created 2010, modified 2011

## References
  Belunis CJ and Raetz CR. Biosynthesis of endotoxins. Purification and catalytic properties of 3-deoxy-D-manno-octulosonic acid transferase from Escherichia coli. J Biol Chem 267:9988-97 (1992) PMID:1577828
  Isobe T et al. Bordetella pertussis waaA encodes a monofunctional 2-keto-3-deoxy-D-manno-octulosonic acid transferase that can complement an Escherichia coli waaA mutation. J Bacteriol 181:2648-51 (1999) PMID:10198035
  Mamat U et al. WaaA of the hyperthermophilic bacterium Aquifex aeolicus is a monofunctional 3-deoxy-D-manno-oct-2-ulosonic acid transferase involved in lipopolysaccharide biosynthesis. J Biol Chem 284:22248-62 (2009) PMID:19546212
  White KA et al. A mono-functional 3-deoxy-D-manno-octulosonic acid (Kdo) transferase and a Kdo kinase in extracts of Haemophilus influenzae. J Biol Chem 272:16555-63 (1997) PMID:9195966
  Lobau S et al. Molecular cloning, sequence analysis, and functional characterization of the lipopolysaccharide biosynthetic gene kdtA encoding 3-deoxy-alpha-D-manno-octulosonic acid transferase of Chlamydia pneumoniae strain TW-183. Mol Microbiol 18:391-9 (1995) PMID:8748024
